References for The Monopeptide-based Artificial Anion Channel (MP-AAC) Family (TC 1.D.102)
============================================================

Ren, C., X. Ding, A. Roy, J. Shen, S. Zhou, F. Chen, S.F. Yau Li, H. Ren, Y.Y. Yang, and H. Zeng. (2018). A halogen bond-mediated highly active artificial chloride channel with high anticancer activity. Chem Sci 9: 4044-4051.